Regulon: YAP3 regulon
Organism: Saccharomyces cerevisiae S288c
Source: YEASTRACT+
Targets: 358 genes: 39 with DNA binding evidence, 321 with expression evidence, 2 with both
Sign: positive means that the factor raises the gene's expression
Systematic name: YHL009C
Product: Yap3p

Chip-on-chip (direct evidence; Lee 2002, PMID 12399584). Strain S288c. Condition: YPD medium; mid-log phase. Genes bound (5):
HEM3, CBS2, CTF8, CYT2, POL2

Chip-on-chip (direct evidence; Harbison 2004, PMID 15343339). Strain S288c. Genes bound (18):
EXO84, SIF2, CDC9, ENT1, YDL094C, SRP14, RPT6, ALG13, STB5, VPS55, UFD4, MRT4, HRD3, MRPL24, MFA2, FIG1, MUM2, YAR009C

Chip-on-chip (direct evidence; Workman 2006, PMID 16709784). Strain S288c. Genes bound (16):
RRP43, RBK1, PEX19, UBC9, OST5, MTC3, ROK1, EFT1, LIP5, MCA1, ASR1, RDS3, VPS4, ICS3, NET1, YHR212W-A

Microarray analysis - wt vs TF mutant (indirect evidence; Reimand 2010, PMID 20385592). Strain S288c. Condition: YPD medium; mid-log phase. Genes positively regulated (1):
LSB3

Microarray analysis - wt vs TF mutant (indirect evidence; Reimand 2010, PMID 20385592). Strain S288c. Condition: YPD medium; mid-log phase. Genes negatively regulated (2):
BBC1, ABP140

Luciferase - wt vs TF mutant (indirect evidence; Rietzschel 2015, PMID 25368382). Strain S288c. Condition: Cells were grown for 12h in SD medium supplemented with 1mM FeCl2. The luciferase activities were determined and normalized to protein concentration. Cells harboring the empty vector served as a control. Luciferase activities were determined in DELTAyap5 cells harboring plasmids pCCC1-LUX (CCC1 promoter) or pYRE-LUX (hybrid promoter that consists of the two YREs of the CCC1 promoter and the LEU1 cor. Genes positively regulated (1):
CCC1

RNA-seq - wt vs TF mutant (indirect evidence; Liang 2021, PMID 33356165). Strain BY4741. Condition: SC-Ura + 50 g/L isopropanol. Genes negatively regulated (11):
YDR278C, COS12, YHL041W, YNL140C, Q0255, YOL166W-A, YOR072W-B, YPL152W-A, YPR108W-A, RDN5-1, RDN5-2

RNA-seq - wt vs TF mutant (indirect evidence; Liang 2021, PMID 33356165). Strain BY4741. Condition: SC-Ura + 50 g/L isopropanol. Genes positively regulated (12):
YJR079W, YKR032W, YKR073C, YPL261C, ATP8, BI2, BI3, YBR298C-A, YCR108C, YDR194W-A, ZOD1, FMP49

Microarray analysis - WT vs TF Deletion (indirect evidence; Reimand 2010, PMID 20385592). Strain BY4741; S288C; R1158. Condition: Standard YPD conditions Dataset ewxtracted from The Longhorn Array Database (LAD). Transcription factor gene deletion. Genes negatively regulated (127):
PHO5, MCX1, BUD3, RBP95, HMRA1, YCR097W-A, SNF3, RPL41A, SAS10, USO1, VPS54, PHM6, YDR340W, CYM1, MFA1, RMD6, MNN1, CAJ1, ALD5, STE2, BUD27, VTC2, RPL29, GCN1, INO80,
VPS45, AGA2, LEU1, TFG2, SPT4, YGR115C, RPL24B, YGR151C, TFG1, TAF1, PXR1, TIM10, RPL27A, RPS27B, NOP10, SPL2, RPL42B, RPC10, MRPL6, BAT1, SDS3, FAF1, BAR1, DJP1, RPA34,
ROQ1, MPS3, URA1, STE6, EBP2, LTV1, OAC1, PRR1, OAR1, PRP16, SPA2, SFI1, BRE2, FCF2, PEP3, RPL37A, TOP3, IRC20, BOP2, RPS30A, GAS2, DIC1, YLR349W, YLR416C, URA4,
SEC39, FMP27, UTP14, ATP18, SPC2, SPT5, IOC4, CTF13, FOL3, YMR135W-A, TIF11, KRI1, YNL195C, KAR1, YNL146W, NOP15, TOM7, HHF2, NOG2, NOP8, RIB4, MDH2, ATG34, PSH1, HSP10,
BUD21, TCB1, RPS30B, ULS1, TOA1, RPB10, YOR225W, ISU2, PUS7, ISW2, YOR345C, GDH1, FIT3, YOR389W, PLC1, APL5, CTI6, DAP1, NOP53, YPL044C, NOP4, VTC3, RLF2, ATH1, MRL1,
HHF1, EXO70

Microarray analysis - WT vs TF Deletion (indirect evidence; Reimand 2010, PMID 20385592). Strain BY4741; S288C; R1158. Condition: Standard YPD conditions Dataset ewxtracted from The Longhorn Array Database (LAD). Transcription factor gene deletion. Genes positively regulated (168):
VMA2, ADH5, TSC10, HMLALPHA1, FUS1, LEU2, ILV6, YCR013C, ELO2, MATALPHA1, YCR041W, YIH1, SOL2, ABP1, TSC13, NOP1, RPL4B, SED1, BMH2, SDH4, RIB3, SAM2, YDR541C, UTR4, PMI40,
YER010C, TIR1, CHO1, OXA1, MYG1, WWM1, SAD1, YFR006W, FAR7, YFR018C, COS12, PAU11, HAP2, MTC3, VRG4, SDT1, YGL199C, YIP4, MF(ALPHA)2, RME1, YGR137W, YGR176W, RNR4, TDH3, YCH1,
MUP3, YAP3, MRP4, ARG4, THR1, VMA16, CHS7, ERG9, CBR1, LYS1, IRC24, CIS3, RPE1, SAG1, TDH2, ADO1, YJR115W, RPS4A, BAT2, SDS22, STE3, YKL177W, MRP49, PIR1, YKL136W,
IXR1, GPX1, URB1, YKR012C, PRY2, UTH1, PTR2, AFB1, YLR041W, ERG3, GEP5, ICT1, YLR269C, YLR302C, MET17, YLR339C, RPP0, CSR1, DIF1, MRPL4, YLR444C, PGA3, DAT1, AIM33, TUB1,
MIX17, YMR099C, RIM11, YMR153C-A, AIM36, MRPS8, ALD3, YMR253C, DSK2, YMR304C-A, YNL337W, KRE1, TOS6, YNL198C, INN1, DMA2, NIS1, YNL058C, YNL057W, LAP2, PUB1, MVD1, AGA1, YNR071C, MDY2,
RRT8, TOS7, YSP3, TIR2, AKR2, RPL3, LPX1, YOR121C, RGA1, ATG40, MCT1, WTM2, WTM1, ENV9, SRL1, YOR248W, PYK2, MEK1, YOR376W, ERR2, RBD2, YPL229W, TPK2, MF(ALPHA)1, SVS1,
YPL113C, CAM1, YPR015C, YPR059C, DBF20, TAZ1, VPS4, AOS1, FUN26, CYS3, DFP2, PRM9, IPP1, RPS11B, TIP1, TDH1, YGR109W-A, LYS21
